5-nitro-2-(3-phenylpropylamino)benzoic acid
Mus musculus, Comparative Toxicogenomics Database, MeSH C058176

5-nitro-2-(3-phenylpropylamino)benzoic acid results in decreased activity of protein:
- Ano6 (PMID 24478309)
- Best1 (PMID 19828819)
- Clcn3 (PMID 17699636)
- Panx1 (PMID 19023039)

Interactions in context:
- 5-nitro-2-(3-phenylpropylamino)benzoic acid inhibits the reaction [TNF protein promotes the reaction [MAPK1 protein results in increased phosphorylation of ATF2 protein]] (PMID 9918806)
- 5-nitro-2-(3-phenylpropylamino)benzoic acid inhibits the reaction [IFNG protein results in increased expression of NOS2 mRNA] (PMID 19446535)
- 5-nitro-2-(3-phenylpropylamino)benzoic acid inhibits the reaction [IFNG protein results in increased metabolism of Nitric Oxide] (PMID 19446535)
- 5-nitro-2-(3-phenylpropylamino)benzoic acid inhibits the reaction [[TNF protein co-treated with IFNG protein] results in increased chemical synthesis of Nitrites] (PMID 9918806)
- 5-nitro-2-(3-phenylpropylamino)benzoic acid inhibits the reaction [TNF protein results in increased phosphorylation of JUN protein] (PMID 9918806)
- 5-nitro-2-(3-phenylpropylamino)benzoic acid inhibits the reaction [TNF protein results in increased transport of Chlorides] (PMID 10783394)

Effects on cell and tissue processes:
- 5-nitro-2-(3-phenylpropylamino)benzoic acid inhibits the reaction [TNF protein results in increased chloride transmembrane transport], in Hepatocytes, Cell Line (PMID 10783394)
- 5-nitro-2-(3-phenylpropylamino)benzoic acid results in decreased chloride transmembrane transport, in Bile Ducts, Epithelial Cells, Cell Line, Transformed (PMID 20827720)
- 5-nitro-2-(3-phenylpropylamino)benzoic acid inhibits the reaction [[TNF protein co-treated with Dactinomycin] results in increased positive regulation of apoptotic process], in Hepatocytes, Cell Line (PMID 10783394)
- 5-nitro-2-(3-phenylpropylamino)benzoic acid inhibits the reaction [TNF protein results in increased positive regulation of ERK1 and ERK2 cascade], in Bone Marrow, Macrophages, Cells, Cultured (PMID 9918806)
- 5-nitro-2-(3-phenylpropylamino)benzoic acid inhibits the reaction [TNF protein results in increased positive regulation of JNK cascade], in Bone Marrow, Macrophages, Cells, Cultured (PMID 9918806)
- 5-nitro-2-(3-phenylpropylamino)benzoic acid results in increased positive regulation of p38MAPK cascade, in Bone Marrow, Macrophages, Cells, Cultured (PMID 9918806)
- 5-nitro-2-(3-phenylpropylamino)benzoic acid inhibits the reaction [Adenosine Triphosphate results in increased transepithelial chloride transport], in Bile Ducts, Epithelial Cells, Cell Line, Transformed (PMID 20827720)
- 5-nitro-2-(3-phenylpropylamino)benzoic acid inhibits the reaction [Nicotine results in increased transepithelial transport], in Trachea, Epithelium (PMID 21852683)
- 5-nitro-2-(3-phenylpropylamino)benzoic acid inhibits the reaction [[Nicotine results in increased transepithelial transport] which results in increased transport of Chlorides], in Trachea, Epithelium (PMID 21852683)
- 5-nitro-2-(3-phenylpropylamino)benzoic acid inhibits the reaction [[Nicotine results in increased transepithelial transport] which results in increased transport of Potassium], in Trachea, Epithelium (PMID 21852683)
